# Amitraz
KEGG compound C10995
Also called: Mitac

Properties
* Formula: C19H23N3
* Exact mass: 293.1892
* Mol weight: 293.406

Classification
* Pesticides > Pesticides > Insecticides > Acaricides
* Animal drugs in Japan > 99  Agents for not mainly purpose of therapeutic > 993  Insecticides and insect-repellents > 9939  Other insecticides and insect repellents

Comment
* Same as: D02380

Cross-references
* CAS: 33089-61-1
* PubChem: 13178
* ChEBI: 2665
* NIKKAJI: J1.887B
